hemicholinium-3
Type: synthetic organic

Targets:
- Choline transporter-like 1 [SLC44A1] (inhibitor, inhibition, non-selective; pKi 3.5-4.5; human)
- CHT [SLC5A7] (inhibitor, inhibition, selective; pKi 7.0-8.0; human; PMID 12675135)